# ADAP2
Organism: Homo sapiens
Identifier: Q9NPF8
Protein name: Arf-GAP with dual PH domain-containing protein 2

Regulation collected from pathway and interaction resources:
- Binding partners, no direction known: EEF1G [HPRD, SPIKE; PMID 16169070]; IKBKG [InnateDB, Lit-BM-17; PMID 20098747]; PRNP [Lit-BM-17, SPIKE; PMID 18482256]; PRNP [Lit-BM-17, SPIKE; PMID 18482256]

Intercellular roles and location: intracellular, plasma membrane